Pathway: pyridoxal 5'-phosphate biosynthesis
Organism: Thermus thermophilus (strain ATCC 27634 / DSM 579 / HB8)

Class: Cofactor biosynthesis

Member: Pyridoxal 5'-phosphate synthase subunit PdxS, gene pdxS (TTHA0704), UniProt Q5SKD9, EC 4.3.3.6
  aldehydo-D-ribose 5-phosphate + D-glyceraldehyde 3-phosphate + L-glutamine = pyridoxal 5'-phosphate + L-glutamate + phosphate + 3 H2O + H(+) [RHEA:31507]
  Function: Catalyzes the formation of pyridoxal 5'-phosphate from ribose 5-phosphate (RBP), glyceraldehyde 3-phosphate (G3P) and ammonia. The ammonia is provided by the PdxT subunit. Can also use ribulose 5-phosphate and dihydroxyacetone phosphate as substrates, resulting from enzyme-catalyzed isomerization of RBP and G3P, respectively.
  Evidence for the pathway: by sequence model
Member: Pyridoxal 5'-phosphate synthase subunit PdxT, gene pdxT (TTHA0707), UniProt Q5SKD6, EC 4.3.3.6, 3.5.1.2
  aldehydo-D-ribose 5-phosphate + D-glyceraldehyde 3-phosphate + L-glutamine = pyridoxal 5'-phosphate + L-glutamate + phosphate + 3 H2O + H(+) [RHEA:31507]
  L-glutamine + H2O = L-glutamate + NH4(+) [RHEA:15889]
  Function: Catalyzes the hydrolysis of glutamine to glutamate and ammonia as part of the biosynthesis of pyridoxal 5'-phosphate. The resulting ammonia molecule is channeled to the active site of PdxS.
  Evidence for the pathway: by sequence model
